Data on one enzyme class from the literature (BRENDA) (part 1 of 17)

Dassa, J.; Marck, C.; Boquet, P.L. The complete nucleotide sequence of the Escherichia coli gene appA reveals significant homology between pH 2.5 acid phosphatase and glucose-1-phosphatase (1990), J. Bacteriol., 172, 5497-5500.
Organisms: Escherichia coli

Boeckmann, B.; Bairoch, A.; Apweiler, R.; Blatter, M.C.; Estreicher, A.; Gasteiger, E.; Martin M.J.; Michoud, K.; O'Donovan, C.; Phan, I.; Pilbout, S.; Schneider, M. The SWISS-PROT protein knowledgebase and its supplement TrEMBL (2003), Nucleic Acids Res., 31, 365-370.
Organisms: Caenorhabditis elegans, Drosophila melanogaster, Gallus gallus, Homo sapiens, Rattus norvegicus

MacKintosh, C.; MacKintosh, R.W. Inhibitors of protein kinases and phosphatases (1994), Trends Biochem. Sci., 19, 444-448.
Organisms: eukaryota
Natural substrates and products: ATP + a protein -> ADP + a phosphoprotein
Cofactors: ATP
Metals and ions: Mg2+
Inhibitors (-): genistein (protein tyrosine kinase inhibitor); no inhibition by daidzein; N6-Dimethylaminopurine (unspecific inhibitor of protein kinases); PD-153035 (synthetic inhibitor, highly specific for the epidermal growth factor receptor); staurosporine (unspecific inhibitor of protein kinases)
Localisation: membrane

Grangeasse, C.; Doublet, P.; Cozzone, A.J. Tyrosine phosphorylation of protein kinase Wzc from Escherichia coli K12 occurs through a two-step process (2002), J. Biol. Chem., 277, 7127-7135.
Organisms: Escherichia coli
Natural substrates and products: enzyme is involved in signal transduction
Substrates and products: ATP + tyrosine-protein kinase Wcz -> ADP + phosphotyrosine-protein kinase Wcz (The C-terminal domain alone can undergo autophosphorylation and thus appears to harbor the protein-tyrosine kinase activity. By contrast, the N-terminal domain is not phosphorylated when incubated either alone or in the presence of the C-domain, and does not influence the extent of phosphorylation of the C-domain. The C-domain contains six different sites of phosphorylation. Among these, five are located at the C-terminal end of the molecule in the form of a tyrosine cluster Tyr708, Tyr710, Tyr711, Tyr713, and Tyr715, and one site is located upstream, at Tyr569. The Tyr569 residue can autophosphorylate through an intramolecular process, whereas the tyrosine cluster cannot. The phosphorylation of Tyr569 results in an increased protein kinase activity of Wzc, which can, in turn, phosphorylate the five terminal tyrosines through an intermolecular process. It is concluded that protein Wzc autophosphorylates by using a cooperative two-step mechanism that involves both intraphosphorylation and interphosphorylation)

Perna, N.T.; Plunkett, G.; Burland, V.; Mau, B.; Glasner, J.D.; et al. Genome sequence of enterohaemorrhagic Escherichia coli O157:H7 (2001), Nature, 409, 529-533.
Organisms: Escherichia coli

Parkhill, J.; Dougan, G.; James, K.D.; Thomson, N.R.; Pickard, D.; Wain, J.; et al. Complete genome sequence of a multiple drug resistant Salmonella enterica serovar Typhi CT18 (2001), Nature, 413, 848-852.
Organisms: Salmonella enterica subsp. enterica serovar Typhimurium

McClelland, M.; Sanderson, K.E.; Spieth, J.; Clifton, S.W.; Latreille, P.; et al. Complete genome sequence of Salmonella enterica serovar typhimurium LT2 (2001), Nature, 413, 852-856.
Organisms: Salmonella enterica subsp. enterica serovar Typhimurium

Hayashi, T.; Makino, K.; Ohnishi, M.; Kurokawa, K.; Ishii, K.; et al. Complete genome sequence of enterohemorrhagic Escherichia coli O157:H7 and genomic comparison with a laboratory strain K-12 (2001), DNA Res., 8, 11-22.
Organisms: Escherichia coli, Escherichia coli O157

Vincent, C.; Duclos, B.; Grangeasse, C.; Vaganay, E.; Riberty, M.; Cozzone, A.J.; Doublet, P. Relationship between exopolysaccharide production and protein-tyrosine phosphorylation in gram-negative bacteria (2000), J. Mol. Biol., 304, 311-321.
Organisms: Escherichia coli
Natural substrates and products: phosphorylation of Wzc, as regulated by Wzb, is directly connected with the production of a particular capsular polysaccharide, colanic acid. Thus, when Wzc is phosphorylated on tyrosine, no colanic acid is synthesised by bacteria, but when dephosphorylated by Wzb, colanic acid is produced
Substrates and products: ATP + tyrosine-protein kinase Etp -> ADP + phosphotyrosine-protein kinase Etp; ATP + tyrosine-protein kinase Wcz -> ADP + phosphotyrosine-protein kinase Wcz (autophosphorylation)

Stevenson, G.; Lan, R.; Reeves, P.R. The colanic acid gene cluster of Salmonella enterica has a complex history (2000), FEMS Microbiol. Lett., 191, 11-16.
Organisms: Salmonella enterica subsp. enterica serovar Typhimurium

Vincent, C.; Doublet, P.; Grangeasse, C.; Vaganay, E.; Cozzone, A.J.; Duclos, B. Cells of Escherichia coli contain a protein-tyrosine kinase, Wzc, and a phosphotyrosine-protein phosphatase, Wzb (1999), J. Bacteriol., 181, 3472-3477.
Organisms: Escherichia coli
Natural substrates and products: phosphotyrosine-protein phosphatase Wzb is able to dephosphorylate previously autophosphorylated Wzc. Reversible protein phosphorylation on tyrosine may be part of the cascade of reactions that determine the pathogenicity of bacteria
Substrates and products: ATP + tyrosine-protein kinase Wcz -> ADP + phosphotyrosine-protein kinase Wcz (efficient autophosphorylation in presence of ATP)

Ilan, O.; Bloch, Y.; Frankel, G.; Ullrich, H.; Geider, K.; Rosenshine, I. Protein tyrosine kinases in bacterial pathogens are associated with virulence and production of exopolysaccharide (1999), EMBO J., 18, 3241-3248.
Organisms: Escherichia coli
Natural substrates and products: involved in exopolysaccharide production and virulence
Substrates and products: ATP + poly(Glu:Tyr) -> ADP + phosphorylated poly(Glu:Tyr); ATP + tyrosine-protein kinase Wcz -> ADP + phosphotyrosine-protein kinase Wcz (autophosphorylation)
Localisation: membrane (inner membrane protein)
Application: medicine (may serve as a new target for the development of new antibiotics)

Doublet, P.; Vincent, C.; Grangeasse, C.; Cozzone, A.J.; Duclos, B. On the binding of ATP to the autophosphorylating protein, Ptk, of the bacterium Acinetobacter johnsonii (1999), FEBS Lett., 445, 137-143.
Organisms: Acinetobacter johnsonii
Substrates and products: ATP + tyrosine-protein kinase Wcz -> ADP + phosphotyrosine-protein kinase Wcz (autophosphorylation)

Grangeasse, C.; Doublet, P.; Vaganay, E.; Vincent, C.; Deleage, G.; Duclos, B.; Cozzone, A.J. Characterization of a bacterial gene encoding an autophosphorylating protein tyrosine kinase (1997), Gene, 204, 259-265.
Organisms: Acinetobacter johnsonii
Natural substrates and products: possible involvement of the enzyme in cell recognition and bacterial pathogenicity
Substrates and products: ATP + tyrosine-protein kinase Wcz -> ADP + phosphotyrosine-protein kinase Wcz (autophosphorylation); ATP + tyrosine-protein kinase Wcz -> ADP + phosphotyrosine-protein kinase Wcz (presence of at least five isoforms, all phosphorylated exclusively at tyrosine supports the concept that autophosphorylation occurs at multiple sites within the protein); no phosphorylation of synthetic substrates such as poly(Glu80 Tyr20) or angiotensin II
Inhibitors (-): no inhibition by genistein
Subunits: x * 82373, calculation from nucleotide sequence
Molecular weight: 82373 Da (x * 82373, calculation from nucleotide sequence)

Blattner, F.R.; Plunkett, G.; Bloch, C.A.; Perna, N.T.; et al. The complete genome sequence of Escherichia coli K-12 (1997), Science, 277, 1453-1474.
Organisms: Escherichia coli

Stevenson, G.; Andrianopoulos, K.; Hobbs, M.; Reeves, P.R. Organization of the Escherichia coli K-12 gene cluster responsible for production of the extracellular polysaccharide colanic acid (1996), J. Bacteriol., 178, 4885-4893.
Organisms: Escherichia coli
Natural substrates and products: enzyme is involved in the production of the extracellular polysaccharide colanic acid

Oshima, T.; Aiba, H.; Baba, T.; Fujita, K.; Hayashi, K.; Honjo, A.; et al. A 718-kb DNA sequence of the Escherichia coli K-12 genome corresponding to the 12.7-28.0 min region on the linkage map (1996), DNA Res., 3, 137-155.
Organisms: Escherichia coli

Itoh, T.; Aiba, H.; Baba, T.; Hayashi, K.; Inada, T.; Isono, K.; et al. A 460-kb DNA sequence of the Escherichia coli K-12 genome corresponding to the 40.1-50.0 min region on the linkage map (1996), DNA Res., 3, 379-392.
Organisms: Escherichia coli

Duclos, B.; Grangeasse, C.; Vaganay, E.; Riberty, M.; Cozzone, A.J. Autophosphorylation of a bacterial protein at tyrosine (1996), J. Mol. Biol., 259, 891-895.
Organisms: Acinetobacter johnsonii
Substrates and products: ATP + tyrosine-protein kinase Wcz -> ADP + phosphotyrosine-protein kinase Wcz (autophosphorylation at several tyrosine residues)
Localisation: membrane (located in the inner-membrane fraction)
Molecular weight: 81000 Da

Borodovsky, M.; Rudd, K.E.; Koonin, E.V. Intrinsic and extrinsic approaches for detecting genes in a bacterial genome (1994), Nucleic Acids Res., 22, 4756-4767.
Organisms: Escherichia coli

Pashmforoush, M.; Chan, S.J.; Steiner, D.F. Structure and expression of the insulin-like peptide receptor from amphioxus (1996), Mol. Endocrinol., 10, 857-866.
Organisms: Branchiostoma lanceolatum
Substrates and products: autophosphorylation
Activators (+): (B1-Thr)ILP (autophosphorylation of the expressed ILP receptor is half-maximally stimulated by a synthetic ILP analog, (B1-Thr)ILP, at a concentration of about 0.0005 mM); IGF-I (stimulates autophosphorylation of the ILP receptor)

Li, Y.Y.; McTiernan, C.F.; Feldman, A.M. IL-1 beta alters the expression of the receptor tyrosine kinase gene r-EphA3 in neonatal rat cardiomyocytes (1998), Am. J. Physiol., 274, H331-341.
Organisms: Rattus norvegicus
Source tissue: brain; cardiac myocyte (neonatal); heart; lung

Park, S.; Sanchez, M.P. The Eek receptor, a member of the Eph family of tyrosine protein kinases, can be activated by three different Eph family ligands (1997), Oncogene, 14, 533-542.
Organisms: Mus musculus
Activators (+): the Eek receptor can be activated by at least three different GPI-linked ligands
Cloning: isolation of a full-length cDNA, encoding the mouse homologue of a previous by partially characterized Eek protein

Bovenkamp, D.E.; Greer, P. Novel Eph-family receptor tyrosine kinase is widely expressed in the developing zebrafish nervous system (1997), Dev. Dyn., 209, 166-181.
Organisms: Danio rerio
Substrates and products: generalized function of the Zek1 receptor in neuronal cell ontogeny
Source tissue: brain; neural tube

Araujo, M.; Nieto, M.A. The expression of chick EphA7 during segmentation of the central and peripheral nervous system (1997), Mech. Dev., 68, 173-177.
Organisms: Gallus gallus
Source tissue: nervous system (expression of chick EphA7 during segmentation of the central and peripheral nervous system EphA7 expression is restricted to prosomeres 1 and 2 in the diencephalon and all the rhombomeres in the hindbrain during segmentation stages. Later on, a superimposed pattern appears that correlates with the formation of several axonal tracts. In the somitic mesoderm, the expression correlates with segmentation and the guidance of both neural crest and motor axons through the sclerotomes)

George, S.E.; Simokat, K.; Hardin, J.; Chisholm, A.D. The VAB-1 Eph receptor tyrosine kinase functions in neural and epithelial morphogenesis in C. elegans (1998), Cell, 92, 633-643.
Organisms: Caenorhabditis elegans
Substrates and products: functions in neural and epithelial morphogenesis
Application: medicine (may serve as a new target for the development of new antibiotics)

Lyons, M.S.; Bell, B.; Stainier, D.; Peters, K.G. Isolation of the zebrafish homologues for the tie-1 and tie-2 endothelium-specific receptor tyrosine kinases (1998), Dev. Dyn., 212, 133-140.
Organisms: Danio rerio
Source tissue: embryo; endothelial cell

Ma, Y.; Longley, B.J.; Wang, X.; Blount, J.L.; Langley, K.; Caughey, G.H. Clustering of activating mutations in c-KIT's juxtamembrane coding region in canine mast cell neoplasms (1999), J. Invest. Dermatol., 112, 165-170.
Organisms: Canis lupus familiaris
Inhibitors (-): inhibitory role for the KIT juxtamembrane region in controlling the receptor kinase activity
Source tissue: mast cell

Nilsen, T.W.; Maroney, P.A.; Goodwin, R.G.; Rottman, F.M.; Crittenden, L.B.; Raines, M.A.; Kung, H.J. C-erbB activation in ALV-induced erythroblastosis: novel RNA processing and promoter insertion result in expression of an amino-truncated EGF receptor (1985), Cell, 41, 719-726.
Organisms: 
Organism: Avian leukosis virus P00534 []

Debuire, B.; Henry, C.; Bernissa, M.; Biserte, G.; Claverie, J.M.; Saule, S.; Martin, P.; Stehelin, D. Sequencing the erbA gene of avian erythroblastosis virus reveals a new type of oncogene (1984), Science, 224, 1456-1459.
Organisms: Avian erythroblastosis virus, Avian erythroblastosis virus ES4
Natural substrates and products: the erB oncogene efficiently transforms erythroblasts [Avian erythroblastosis virus, Avian erythroblastosis virus ES4]

Yamamoto, T.; Nishida, T.; Miyajima, N.; Kawai, S.; Ooi, T.; Toyoshima, K. The erbB gene of avian erythroblastosis virus is a member of the src gene family (1983), Cell, 35, 71-78.
Organisms: Avian erythroblastosis virus, Avian erythroblastosis virus ES4
Natural substrates and products: transformation of fibroblasts and transformation of erythroid cells [Avian erythroblastosis virus, Avian erythroblastosis virus ES4]
Substrates and products: N-terminal portion of the enzyme is sufficient for the transformation of fibroblasts, one-third of the carboxy-terminal domain has a key role for the transformation of erythroid cells [Avian erythroblastosis virus, Avian erythroblastosis virus ES4]
Subunits: x * 67638, calculation from nucleotide sequence [Avian erythroblastosis virus]
Molecular weight: 67638 Da (x * 67638, calculation from nucleotide sequence) [Avian erythroblastosis virus]

Besmer, P.; Murphy, J.E.; George, P.C.; Qiu, F.H.; Bergold, P.J.; Lederman, L.; Snyder, H.W., Jr.; Brodeur, D.; Zuckerman, E.E.; Hardy, W.D. A new acute transforming feline retrovirus and relationship of its oncogene v-kit with the protein kinase gene family (1986), Nature, 320, 415-421.
Organisms: Feline sarcoma virus

Coussens, L.; Yang-Feng, T.L.; Liao, Y.C.; Chen, E.; Gray, A.; McGrath, J.; Seeburg, P.H.; Libermann, T.A.; Schlessinger, J.; Francke, U.; et al. Tyrosine kinase receptor with extensive homology to EGF receptor shares chromosomal location with neu oncogene (1985), Science, 230, 1132-1139.
Organisms: Homo sapiens
Cloning: potential cell surface receptor of the tyrosine kinase gene family identified and characterized by molecular cloning

Ehsani, A.; Low, J.; Wallace, R.B.; Wu, A.M. Characterization of a new allele of the human ERBB2 gene by allele-specific competition hybridization (1993), Genomics, 15, 426-429.
Organisms: Homo sapiens
Source tissue: breast cancer cell
Molecular weight: nucleotide sequence analysis of the ERBB2 proton-oncogene

Semba, K.; Kamata, N.; Toyoshima, K.; Yamamoto, T. A v-erbB-related protooncogene, c-erbB-2, is distinct from the c-erbB-1/epidermal growth factor-receptor gene and is amplified in a human salivary gland adenocarcinoma (1985), Proc. Natl. Acad. Sci. USA, 82, 6497-6501.
Organisms: Homo sapiens
Source tissue: salivary gland (30-fold amplification of c-erbB-2 in adenocarcinoma of the salivary gland)

Yamamoto, T.; Ikawa, S.; Akiyama, T.; Semba, K.; Nomura, N.; Miyajima, N.; Saito, T.; Toyoshima, K. Similarity of protein encoded by the human c-erb-B-2 gene to epidermal growth factor receptor (1986), Nature, 319, 230-234.
Organisms: Homo sapiens
Natural substrates and products: amplification of the c-erb-B-2 gene in a salivary adenocarcinoma and a gastric cancer cell line MKN-7 suggests that its over-expression is sometimes involved in the neoplastic process
Source tissue: cell culture (amplification of the c-erb-B-2 gene in gastric cancer cell line MKN-7); salivary gland (amplification of the c-erb-B-2 gene in a salivary adenocarcinoma)

Nocka, K.; Buck, J.; Levi, E.; Besmer, P. Candidate ligand for the c-kit transmembrane kinase receptor: KL, a fibroblast derived growth factor stimulates mast cells and erythroid progenitors (1990), EMBO J., 9, 3287-3294.
Organisms: Mus musculus

Nocka, K.; Tan, J.C.; Chiu, E.; Chu, T.Y.; Ray, P.; Traktman, P.; Besmer, P. Molecular bases of dominant negative and loss of function mutations at the murine c-kit/white spotting locus: W37, Wv, W41 and W (1990), EMBO J., 9, 1805-1813.
Organisms: Mus musculus
Localisation: membrane (transmembrane tyrosine protein kinase receptor)
Variants: mutations at the W locus affect various aspects of hematopoiesis, the proliferation and migration of primordial germ cells and melanoblasts during development. The original W mutation and W37 are severe lethal mutations when homozygous. In the heterozygous state the W mutation has a weak phenotype while W37 has dominant characteristics. Wv and W41 are weak W mutations with dominant characteristics. W37, Wv and W41 are the result of missense mutations in the kinase domain of the c-kit coding sequence, E582K in W37, T660M in Wv, V831M in W41, which affect the c-kit associated tyrosine kinase to varying degrees; the W42 mutation has a particularly severe effect in both the homozygous and the heterozygous states. The c-kit protein products in homozygous mutant mast cells are expressed normally but display a defective tyrosine kinase activity in vitro. Missense mutation D790N in the c-kit protein product, D790 is a conserved residue in all protein kinases

Qiu, F.H.; Ray, P.; Brown, K.; Barker, P.E.; Jhanwar, S.; Ruddle, F.H.; Besmer, P. Primary structure of c-kit: relationship with the CSF-1/PDGF receptor kinase family--oncogenic activation of v-kit involves deletion of extracellular domain and C terminus (1988), EMBO J., 7, 1003-1011.
Organisms: Mus musculus
Localisation: membrane (transmembrane tyrosine protein kinase receptor); membrane (the transmembrane domain is encoded by the nucleotide residues 519-543)
Source tissue: brain
Subunits: x * 109001, calculation from nucleotide sequence
Molecular weight: 109001 Da (x * 109001, calculation from nucleotide sequence)
Cloning: determination of the primary structure of murine c-kit from a DNA clone isolated from a brain cDNA library

Rossi, P.; Marziali, G.; Albanesi, C.; Charlesworth, A.; Geremia, R.; Sorrentino, V. A novel c-kit transcript, potentially encoding a truncated receptor, originates within a kit gene intron in mouse spermatids (1992), Dev. Biol., 152, 203-207.
Organisms: Mus musculus
Localisation: membrane (transmembrane protein)
Source tissue: spermatid (postmeiotic male germ cells)
Cloning: cloning of a c-kit mRNA of 3.2 kb expressed in postmeiotic male germ cells

Tan, J.C.; Nocka, K.; Ray, P.; Traktman, P.; Besmer, P. The dominant W42 spotting phenotype results from a missense mutation in the c-kit receptor kinase (1990), Science, 247, 209-212.
Organisms: Mus musculus
Natural substrates and products: the proto-oncogene c-kit is involved in signal transduction

Yarden, Y.; Escobedo, J.A.; Kuang, W.J.; Yang-Feng, T.L.; Daniel, T.O.; Tremble, P.M.; Chen, E.Y.; Ando, M.E.; Harkins, R.N.; Francke, U.; et al. Structure of the receptor for platelet-derived growth factor helps define a family of closely related growth factor receptors (1986), Nature, 323, 226-232.
Organisms: Mus musculus
Source tissue: lymphocyte (lymphocyte-specific tyrosine protein kinase p56lck)

Koegl, M.; Zlatkine, P.; Ley, S.C.; Courtneidge, S.A.; Magee, A.I. Palmitoylation of multiple Src-family kinases at a homologous N-terminal motif (1994), Biochem. J., 303, 749-753.
Organisms: Homo sapiens

Shenoy-Scaria, A.M.; Gauen, L.K.; Kwong, J.; Shaw, A.S.; Lublin, D.M. Palmitylation of an amino-terminal cysteine motif of protein tyrosine kinases p56lck and p59fyn mediates interaction with glycosyl-phosphatidylinositol-anchored proteins (1993), Mol. Cell. Biol., 13, 6385-6392.
Organisms: Homo sapiens
Post-translational modification: lipoprotein (palmitoylation of the amino-terminal cysteine residue together with myristoylation of the amino-terminal glycine residue defines important motifs for the association of enzyme with GPI-anchored proteins)

Bargmann, C.I.; Hung, M.C.; Weinberg, R.A. The neu oncogene encodes an epidermal growth factor receptor-related protein (1986), Nature, 319, 226-230.
Organisms: Rattus norvegicus
Natural substrates and products: receptor for an as yet unidentified growth factor

Gullick, W.J.; Bottomley, A.C.; Lofts, F.J.; Doak, D.G.; Mulvey, D.; Newman, R.; Crumpton, M.J.; Sternberg, M.J.; Campbell, I.D. Three dimensional structure of the transmembrane region of the proto-oncogenic and oncogenic forms of the neu protein (1992), EMBO J., 11, 43-48.
Organisms: Rattus norvegicus

Lai, C.; Lemke, G. An extended family of protein-tyrosine kinase genes differentially expressed in the vertebrate nervous system (1991), Neuron, 6, 691-704.
Organisms: Rattus norvegicus
Source tissue: central nervous system (expressed during central nervous system neurogenesis); nervous system

Andre, C.; Hampe, A.; Lachaume, P.; Martin, E.; Wang, X.P.; Manus, V.; Hu, W.X.; Galibert, F. Sequence analysis of two genomic regions containing the KIT and the FMS receptor tyrosine kinase genes (1997), Genomics, 39, 216-226.
Organisms: Homo sapiens
Natural substrates and products: implicated in the control of cell growth and differentiation

Coussens, L.; Van Beveren, C.; Smith, D.; Chen, E.; Mitchell, R.L.; Isacke, C.M.; Verma, I.M.; Ullrich, A. Structural alteration of viral homologue of receptor proto-oncogene fms at carboxyl terminus (1986), Nature, 320, 277-280.
Organisms: Homo sapiens

Hampe, A.; Shamoon, B.M.; Gobet, M.; Sherr, C.J.; Galibert, F. Nucleotide sequence and structural organization of the human FMS proto-oncogene (1989), Oncogene Res., 4, 9-17.
Organisms: Homo sapiens
Natural substrates and products: enzyme functions as the cell surface receptor for the macrophage colony stimulating factor
Substrates and products: ATP + protein tyrosine -> ADP + protein tyrosine phosphate (protein kinase activity with specificity for tyrosine residues)
Localisation: membrane (transmembrane protein)
Post-translational modification: glycoprotein

Visvader, J.; Verma, I.M. Differential transcription of exon 1 of the human c-fms gene in placental trophoblasts and monocytes (1989), Mol. Cell. Biol., 9, 1336-1341.
Organisms: Homo sapiens
Source tissue: placenta (trophoblasts and monocytes)

Wheeler, E.F.; Roussel, M.F.; Hampe, A.; Walker, M.H.; Fried, V.A.; Look, A.T.; Rettenmier, C.W.; Sherr, C.J. The amino-terminal domain of the v-fms oncogene product includes a functional signal peptide that directs synthesis of a transforming glycoprotein in the absence of feline leukemia virus gag sequences (1986), J. Virol., 59, 224-233.
Organisms: Homo sapiens

Abbott, A.M.; Bueno, R.; Pedrini, M.T.; Murray, J.M.; Smith, R.J. Insulin-like growth factor I receptor gene structure (1992), J. Biol. Chem., 267, 10759-10763.
Organisms: Homo sapiens
Natural substrates and products: plays an important role in cell growth control
Localisation: membrane (transmembrane protein)

Cooke, D.W.; Bankert, L.A.; Roberts, C.T., Jr.; LeRoith, D.; Casella, S.J. Analysis of the human type I insulin-like growth factor receptor promoter region (1991), Biochem. Biophys. Res. Commun., 177, 1113-1120.
Organisms: Homo sapiens

Lee, S.T.; Strunk, K.M.; Spritz, R.A. A survey of protein tyrosine kinase mRNAs expressed in normal human melanocytes (1993), Oncogene, 8, 3403-3410.
Organisms: Homo sapiens
Source tissue: melanocyte (derived from the neural crest)

Ullrich, A.; Gray, A.; Tam, A.W.; Yang-Feng, T.; Tsubokawa, M.; Collins, C.; Henzel, W.; Le Bon, T.; Kathuria, S.; Chen, E.; et al. Insulin-like growth factor I receptor primary structure: comparison with insulin receptor suggests structural determinants that define functional specificity (1986), EMBO J., 5, 2503-2512.
Organisms: Homo sapiens

Bottaro, D.P.; Rubin, J.S.; Faletto, D.L.; Chan, A.M.; Kmiecik, T.E.; Vande Woude, G.F.; Aaronson, S.A. Identification of the hepatocyte growth factor receptor as the c-met proto-oncogene product (1991), Science, 251, 802-804.
Organisms: Homo sapiens

Chan, A.M.; King, H.W.; Tempest, P.R.; Deakin, E.A.; Cooper, C.S.; Brookes, P. Primary structure of the met protein tyrosine kinase domain (1987), Oncogene, 1, 229-233.
Organisms: Homo sapiens
Localisation: membrane

Dean, M.; Park, M.; Le Beau, M.M.; Robins, T.S.; Diaz, M.O.; Rowley, J.D.; Blair, D.G.; Vande Woude, G.F. The human met oncogene is related to the tyrosine kinase oncogenes (1985), Nature, 318, 385-388.
Organisms: Homo sapiens

Ferracini, R.; Longati, P.; Naldini, L.; Vigna, E.; Comoglio, P.M. Identification of the major autophosphorylation site of the Met/hepatocyte growth factor receptor tyrosine kinase (1991), J. Biol. Chem., 266, 19558-19564.
Organisms: Homo sapiens
Substrates and products: autophosphorylation
Localisation: membrane (transmembrane protein)

Park, M.; Dean, M.; Kaul, K.; Braun, M.J.; Gonda, M.A.; Vande Woude, G. Sequence of MET protooncogene cDNA has features characteristic of the tyrosine kinase family of growth-factor receptors (1987), Proc. Natl. Acad. Sci. USA, 84, 6379-6383.
Organisms: Homo sapiens
Natural substrates and products: cell-surface receptor for an as-yet-unknown ligand

Enzyme: EC 2.7.10.1: receptor protein-tyrosine kinase.
Dassa 1990, Protein: etk (P38134)
Dassa 1990, Names used: tyrosine-protein kinase Etk
Boeckmann 2003, Protein: egl-15 (Q10656) [Caenorhabditis elegans]; Egfr (P04412) [Drosophila melanogaster]; NTRK3 (Q91044), NTRK2 (Q91987) [Gallus gallus]; EGFR (P00533), NTRK1 (P04629), INSR (P06213), RET (P07949), FLT1 (P17948), ALK (Q9UM73) [Homo sapiens]; Kdr (O08775) [Rattus norvegicus]
Boeckmann 2003, Names used: ALK tyrosine kinase receptor [Homo sapiens]; BDNF/NT-3 growth factors receptor [Gallus gallus]; epidermal growth factor receptor [Drosophila melanogaster, Homo sapiens]; high affinity nerve growth factor receptor [Homo sapiens]; insulin receptor [Homo sapiens]; myoblast growth factor receptor egl-15 [Caenorhabditis elegans]; NT-3 growth factor receptor [Gallus gallus]; proto-oncogene tyrosine-protein kinase receptor ret [Homo sapiens]; vascular endothelial growth factor receptor 1 [Homo sapiens]; vascular endothelial growth factor receptor 2 [Rattus norvegicus]
MacKintosh 1994, Names used: EGF receptor tyrosine kinase; epidermal growth factor receptor; insulin receptor; platelet-derived growth factor receptor
Grangeasse 2002, Protein: wzc (P76387)
Grangeasse 2002, Names used: tyrosine-protein kinase Wzc
Perna 2001, Protein: wzc (Q8X7L9), etk (Q8XC28)
Perna 2001, Names used: tyrosine-protein kinase Etk; tyrosine-protein kinase Wzc
Parkhill 2001, Protein: wzc (Q8Z5G6)
Parkhill 2001, Names used: tyrosine-protein kinase Wzc
McClelland 2001, Protein: wzc (Q9F7B1)
Hayashi 2001, Protein: wzc (Q8X7L9), etk (Q8XC28) [Escherichia coli]; wzc (Q8X7L9) [Escherichia coli O157]
Hayashi 2001, Names used: tyrosine-protein kinase Etk [Escherichia coli]; tyrosine-protein kinase Wzc [Escherichia coli]
Vincent 2000, Protein: etk (P38134), wzc (P76387)
Vincent 2000, Names used: tyrosine-protein kinase Etk; tyrosine-protein kinase Wzc
Stevenson 2000, Protein: wzc (Q9F7B1)
Stevenson 2000, Names used: tyrosine-protein kinase Wzc
Vincent 1999, Protein: wzc (P76387)
Vincent 1999, Names used: tyrosine-protein kinase Wzc
Ilan 1999, Protein: etk (P58764)
Ilan 1999, Names used: tyrosine-protein kinase Etk
Doublet 1999, Protein: ptk (O52788)
Doublet 1999, Names used: tyrosine-protein kinase Ptk
Grangeasse 1997, Protein: ptk (O52788)
Grangeasse 1997, Names used: tyrosine-protein kinase Ptk
Blattner 1997, Protein: etk (P38134), wzc (P76387)
Blattner 1997, Names used: tyrosine-protein kinase Etk; tyrosine-protein kinase Wzc
Stevenson 1996, Protein: wzc (P76387)
Stevenson 1996, Names used: tyrosine-protein kinase Wzc
Oshima 1996, Protein: etk (P38134)
Oshima 1996, Names used: tyrosine-protein kinase Etk
Itoh 1996, Protein: wzc (P76387)
Itoh 1996, Names used: tyrosine-protein kinase Wzc
Duclos 1996, Protein: ptk (O52788)
Duclos 1996, Names used: tyrosine-protein kinase Ptk
Borodovsky 1994, Protein: etk (P38134)
Borodovsky 1994, Names used: tyrosine-protein kinase Etk
Pashmforoush 1996, Protein: O02466
Pashmforoush 1996, Names used: ILP receptor; insulin-like peptide receptor
Li 1998, Protein: Epha3 (O08680)
Li 1998, Names used: ephrin type-A receptor 3
Park 1997, Protein: Epha8 (O09127)
Park 1997, Names used: Eek receptor; ephrin type-A receptor 8
Bovenkamp 1997, Protein: epha3 (O13146)
Bovenkamp 1997, Names used: Eph-like kinase1; ephrin type-A receptor 3
Araujo 1997, Protein: EPHA7 (O42422)
Araujo 1997, Names used: ephrin type-A receptor 7
George 1998, Protein: vab-1 (O61460)
George 1998, Names used: ephrin receptor 1; VAB-1 Eph receptor tyrosine kinase
Lyons 1998, Protein: tek (O73791)
Lyons 1998, Names used: angiopoietin 1 receptor
Ma 1999, Protein: KIT (O97799)
Ma 1999, Names used: KIT; mast/stem cell growth factor receptor
Nilsen 1985, Names used: tyrosine-protein kinase transforming protein erbB Avian leukosis virus []
Debuire 1984, Protein: V-ERBB (P00535) [Avian erythroblastosis virus, Avian erythroblastosis virus ES4]
Debuire 1984, Names used: tyrosine-protein kinase transforming protein erbB [Avian erythroblastosis virus]
Yamamoto 1983, Protein: V-ERBB (P00535) [Avian erythroblastosis virus, Avian erythroblastosis virus ES4]
Yamamoto 1983, Names used: tyrosine-protein kinase transforming protein erbB [Avian erythroblastosis virus]
Besmer 1986, Protein: V-KIT (P04048) (Hardy-Zuckerman 4 P04048)
Besmer 1986, Names used: tyrosine-protein kinase transforming protein kit
Coussens 1985, Protein: ERBB2 (P04626)
Coussens 1985, Names used: receptor protein-tyrosine kinase erbB-2
Ehsani 1993, Protein: ERBB2 (P04626)
Ehsani 1993, Names used: receptor protein-tyrosine kinase erbB-2
Semba 1985, Protein: ERBB2 (P04626)
Semba 1985, Names used: receptor protein-tyrosine kinase erbB-2
Yamamoto 1986, Protein: ERBB2 (P04626)
Yamamoto 1986, Names used: receptor protein-tyrosine kinase erbB-2
Nocka 1990a, Protein: Kit (P05532)
Nocka 1990a, Names used: mast/stem cell growth factor receptor
Nocka 1990b, Protein: Kit (P05532)
Nocka 1990b, Names used: mast/stem cell growth factor receptor
Qiu 1988, Protein: Kit (P05532)
Qiu 1988, Names used: mast/stem cell growth factor receptor
Rossi 1992, Protein: Kit (P05532)
Rossi 1992, Names used: mast/stem cell growth factor receptor
Tan 1990, Protein: Kit (P05532)
Tan 1990, Names used: mast/stem cell growth factor receptor
Yarden 1986, Protein: Pdgfrb (P05622)
Yarden 1986, Names used: beta platelet-derived growth factor receptor
Koegl 1994, Protein: FLT3 (P36888)
Koegl 1994, Names used: FL cytokine receptor
Shenoy-Scaria 1993, Protein: FLT3 (P36888)
Shenoy-Scaria 1993, Names used: FL cytokine receptor
Bargmann 1986, Protein: Erbb2 (P06494)
Bargmann 1986, Names used: receptor protein-tyrosine kinase erbB-2
Gullick 1992, Protein: Erbb2 (P06494)
Gullick 1992, Names used: receptor protein-tyrosine kinase erbB-2
Lai 1991, Protein: Erbb2 (P06494), Erbb4 (Q62956)
Lai 1991, Names used: rceptor protein-tyrosine kinase erbB-4; receptor protein-tyrosine kinase erbB-2
Andre 1997, Protein: CSF1R (P07333), KIT (P10721)
Andre 1997, Names used: macrophage colony stimulating factor I receptor; mast/stem cell growth factor receptor
Coussens 1986, Protein: CSF1R (P07333)
Coussens 1986, Names used: macrophage colony stimulating factor I receptor
Hampe 1989, Protein: CSF1R (P07333)
Hampe 1989, Names used: macrophage colony stimulating factor I receptor
Visvader 1989, Protein: CSF1R (P07333)
Visvader 1989, Names used: macrophage colony stimulating factor I receptor
Wheeler 1986, Protein: CSF1R (P07333)
Wheeler 1986, Names used: macrophage colony stimulating factor I receptor
Abbott 1992, Protein: IGF1R (P08069)
Abbott 1992, Names used: insulin-like growth factor I receptor
Cooke 1991, Protein: IGF1R (P08069)
Cooke 1991, Names used: insulin-like growth factor I receptor
Lee 1993, Protein: IGF1R (P08069), MET (P08581), AXL (P30530)
Lee 1993, Names used: hepatocyte growth factor receptor; insulin-like growth factor I receptor; tyrosine-protein kinase receptor UFO
Ullrich 1986, Protein: IGF1R (P08069)
Ullrich 1986, Names used: insulin-like growth factor I receptor
Bottaro 1991, Protein: MET (P08581)
Bottaro 1991, Names used: hepatocyte growth factor receptor
Chan 1987, Protein: MET (P08581)
Chan 1987, Names used: hepatocyte growth factor receptor
Dean 1985, Protein: MET (P08581)
Dean 1985, Names used: hepatocyte growth factor receptor
Ferracini 1991, Protein: MET (P08581)
Ferracini 1991, Names used: hepatocyte growth factor receptor; Met/hepatocyte growth factor receptor tyrosine kinase; p190MET kinase
Park 1987, Protein: MET (P08581)
Park 1987, Names used: hepatocyte growth factor receptor